Organism: Homo sapiens
Source: PhosphoSitePlus regulatory sites

Modified sites with a known effect (3):
- S250 phosphorylation: LLAVSFFsERKYFWG | domain 7tm_2 | function: receptor internalization, altered | PMID 15932876
- T429 phosphorylation: SGGSNGAtCSTQVSM | function: receptor desensitization, altered | PMID 16554109
- S447 phosphorylation: VSPGARRsSSFQAEV | function: receptor desensitization, altered | PMID 14645688

Protein: VIPR1 (vasoactive intestinal peptide receptor 1)
Protein type: GPCR, family 2; Membrane protein, integral; Membrane protein, multi-pass; Motility/polarity/chemotaxis; Receptor, GPCR
UniProt: P32241
